SynGO synapse annotation of Gria2
GO-CAM causal activity model. Organism: Rattus norvegicus.
Rationale: Immuno EM of postsynaptic AMPA receptor subunit 2 in HC neurons. 8/9/2017 Pim - Based on the known transmembrane topology of the protein, the "integral component of ... membrane" term was chosen.. Experimental description: Perfusion fixation: For electron microscopy, the rats (n = 3) were deeply anesthetized with Equithesin (0.4 ml/100 g body weight) followed by intracardiac perfusion with 10-15s flush of 4% Dextran-T70 in sodium phosphate buffer (pH 7.4) followed by a mixture of 4% FA and 0.1% GA in the same buffer. Small (0.5 0.5 mm) blocks from CA1 were freeze substituted, sectioned, and immunolabeled as described previously (Mathiisen et al., 2006). For double immuno- gold labeling, the sections were first incubated with rabbit polyclonal anti-PICK1 followed by goat anti-rabbit coupled to 20-nm colloidal gold. The sections were exposed to formaldehyde vapor at 80 C for 1 h and thereafter incu- bated with rabbit polyclonal anti-GluA2, followed by goat anti-rabbit coupled to 10-nm colloidal gold. The sections C. Haglerød et al. / Neuroscience 344 (2017) 102-112 103 104 C. Haglerød et al. / Neuroscience 344 (2017) 102-112 were examined with a Fei Tecnai 12 electron microscope at 60 kV. For bright field light microscopy the rats were perfused as above, but glutaraldehyde was omitted from the fixative. Vibratome sections were cut from whole brain tissue. Electron microscopy quantification and statistical an- alysis. Electron micrographs of asymmetric structurally defined synapses were obtained randomly from the middle layer of the stratum radiatum in the CA1 region of the hippocampus (Schaffer collateral synapses). Images of 60 synapses from each animal were selected for analysis; each showed intact plasma membranes, presynaptic vesicles and a clear synaptic cleft. GluA2 immunolabeling was quantified as number of gold particles/lm (linear density) of membrane length or as number of gold particles/lm2 (area density) for regions of interests in the intracellular compartment in asymmetric synapses.
Gene products: Gria2

Annotated activities:
1. activity of Gria2 [electron microscopy, immunodetection assay: PMID 28057533]
   occurs in: postsynaptic density membrane (part of Schaffer collateral - CA1 synapse) [PMID 28057533]